Model-II signaling Pathway and Logical Network of the Speract-Activated Signaling Pathway (SASP)
Network model predicts that CatSper is the main Ca2+ channel in the regulation of sea urchin sperm motility. Jesús Espinal-Enríquez, et al. Sci Rep. 2017;7:4236. PMC5484689, Figure 1

Model-II signaling Pathway and Logical Network of the Speract-Activated Signaling Pathway (SASP). (A) Scheme of the signaling pathway triggered by speract in S. purpuratus sperm flagellum. The SASP starts with the binding of speract to its receptor and after several steps, which include changes in membrane potential, oscillations in [Ca 2+]i are attained. (B) Biochemical events related to (A). (C) Network model of the signaling pathway. Each node on the network represents an element of the pathway. Black arrows indicate activation; red lines indicate inhibition and the dashed yellow arrows can both activate and inhibit depending on the value of voltage V. Voltage can have a hyperpolarized state, represented with a value of 0; resting potential, 1 and a depolarized state, which is represented with a value of 2.
